Meristematic zone, root
Zea mays, GreenCells

Tissue: root

Published markers (3):
- Zm00001d017249: ZmAMT1;3; https://doi.org/10.1016/j.cj.2022.02.004
- Zm00001d043179: ZmPIN9; https://doi.org/10.1016/j.cj.2022.02.004
- Zm00001d048020: hemoglobin; https://doi.org/10.1016/j.cj.2022.02.004
